MNXR154466: 1-5,8,11,14,17-Icosapentaenoyl-sn-glycerol-3-phosphate O-acyltransferase (C16:1(9Z)) (CoA Substrate)

Reaction: 1-(5Z,8Z,11Z,14Z,17Z)-Eicosapentaenoyl-sn-glycerol-3-phosphate + (9Z)-hexadecenoyl-CoA = 1-5,8,11,14,17-eicosapentaenoyl-2-9-hexadecenoyl-sn-glycerol-3-phosphate + CoA
Not balanced or not checked.
Compounds:
- 1-(5Z,8Z,11Z,14Z,17Z)-Eicosapentaenoyl-sn-glycerol-3-phosphate (MNXM1091660; biggM:1eicos58111417eg3p)
- (9Z)-hexadecenoyl-CoA (MNXM1364251; chebi:61540), C37H60N7O17P3S, charge -4, SMILES CCCCCC/C=C\CCCCCCCC(=O)SCCNC(=O)CCNC(=O)[C@H](O)C(C)(C)COP(=O)([O-])OP(=O)([O-])OC[C@H]1O[C@@H](N2C=NC3=C2N=CN=C3N)[C@H](O)[C@@H]1OP(=O)([O-])[O-]
- 1-5,8,11,14,17-eicosapentaenoyl-2-9-hexadecenoyl-sn-glycerol-3-phosphate (MNXM1093574; biggM:pa205n31619Z)
- CoA (MNXM727276; chebi:57287), C21H32N7O16P3S, charge -4, SMILES CC(C)(COP(=O)([O-])OP(=O)([O-])OC[C@H]1O[C@@H](N2C=NC3=C2N=CN=C3N)[C@H](O)[C@@H]1OP(=O)([O-])[O-])[C@@H](O)C(=O)NCCC(=O)NCCS

The same reaction in each source database:
- BiGG AGPATCOA_EPA_HDE_c (1-5,8,11,14,17-Icosapentaenoyl-sn-glycerol-3-phosphate O-acyltransferase (C16:1(9Z)) (CoA Substrate)): Coenzyme A + 1-5,8,11,14,17-eicosapentaenoyl-2-9-hexadecenoyl-sn-glycerol-3-phosphate = Hexadecenoyl-CoA (n-C16:1CoA) + 1-(5Z,8Z,11Z,14Z,17Z)-Eicosapentaenoyl-sn-glycerol-3-phosphate
